Organism: Homo sapiens

Regulation collected from pathway and interaction resources:
- HLA-B (HLA class I histocompatibility antigen, B alpha chain) activates [this gene product] [CellTalkDB, Fantom5, HINT, HPMR, HPRD, ICELLNET, KEGG, Lit-BM-17, Ramilowski2015, SPIKE, STRING, Wang, connectomeDB2020, iTALK; PMID 15607823, 17182537, 8046332, 22020283, 24563253, 25480565, 25740999, 27045007, 27649529, 28218747, 32404419, 11955593, 15580655, 8, 16189514]
- B2M (Beta-2-microglobulin) acts on [this gene product] [CellTalkDB, Fantom5, HINT, STRING, iTALK; PMID 32196115, 22020283, 24563253, 27045007, 28218747, 32404419, 33441440]
- HLA-A (HLA class I histocompatibility antigen, A alpha chain) activates [this gene product] [CellChatDB, CellPhoneDB, CellTalkDB, Cellinker, Fantom5, HINT, ICELLNET, Ramilowski2015, STRING, Wang, connectomeDB2020, iTALK; PMID 28484462, 17182537, 31210416, 27649529, 33441440, 25480565]
- HLA-F (HLA class I histocompatibility antigen, alpha chain F) activates [this gene product] [CellChatDB, CellPhoneDB, HINT, ICELLNET, IntAct, LRdb, Wang, connectomeDB2020; PMID 28484462, 27455421, 27649529]
- HLA-G (HLA class I histocompatibility antigen, alpha chain G) activates [this gene product] [CellTalkDB, InnateDB, Wang; PMID 21746965, 21115737]
- AXL (Tyrosine-protein kinase receptor UFO) acts on [this gene product] [Cellinker, Wojtowicz2020; PMID 32822567]
- CDK3 (Cyclin-dependent kinase 3) acts on [this gene product] [HPRD, HPRD-phos, PhosphoPoint, PhosphoSite, iPTMnet; PMID 11733001]
- CSNK1D (Casein kinase I isoform delta) activates [this gene product] [PhosphoSite, SIGNOR, iPTMnet; PMID 17911614]
- CSNK2A1 (Casein kinase II subunit alpha) activates [this gene product] [PhosphoSite, SIGNOR, iPTMnet; PMID 17911614]
- HLA-C (HLA class I histocompatibility antigen, C alpha chain) activates [this gene product] [CellTalkDB, Fantom5, STRING, Wang, iTALK; PMID 32196115]
- HLA-E (HLA class I histocompatibility antigen, alpha chain E) activates [this gene product] [CellTalkDB, Fantom5, STRING, Wang, iTALK; PMID 32196115]
- PRKCA (Protein kinase C alpha type) inhibits [this gene product] [PhosphoSite, SIGNOR, iPTMnet; PMID 17911614]
- PRKCB (Protein kinase C beta type) inhibits [this gene product] [PhosphoSite, SIGNOR, iPTMnet; PMID 17911614]
- PRKCE (Protein kinase C epsilon type) inhibits [this gene product] [PhosphoSite, SIGNOR, iPTMnet; PMID 17911614]
- PRKCG (Protein kinase C gamma type) inhibits [this gene product] [PhosphoSite, SIGNOR, iPTMnet; PMID 17911614]
- TAFA2 (Chemokine-like protein TAFA-2) acts on [this gene product] [ICELLNET; PMID 36178190]
- Signalling regulators without a cited paper, each activates [this gene product]: KIR2DS4, MAX, MYC [Wang]
- E2F1 (Transcription factor E2F1) induces transcription of [this gene product] [ExTRI, JASPAR, NTNU.Curated, TFactS, TRRUST, DoRothEA confidence A; PMID 18358829, 19176033]
- DNMT1 (DNA (cytosine-5)-methyltransferase 1) induces transcription of [this gene product] [ExTRI, NTNU.Curated; PMID 19628706]
- E2F4 (Transcription factor E2F4) regulates transcription of [this gene product] [HTRIdb; PMID 17531812]
- MZF1 (Myeloid zinc finger 1) represses transcription of [this gene product] [ExTRI, NTNU.Curated; PMID 23863987]
- RUNX3 (Runt-related transcription factor 3) represses transcription of [this gene product] [ExTRI, NTNU.Curated; PMID 15778373]
- YY1 (Transcriptional repressor protein YY1) induces transcription of [this gene product] [TRRUST, DoRothEA confidence D; PMID 23328843]
- Phosphorylation at Ser296 by CDK3 [HPRD, KEA; PMID 11733001]
- Phosphorylation at Ser385 by CSNK2A1 [PhosphoSite, SIGNOR; PMID 17911614]; CSNK1D [PhosphoSite, SIGNOR; PMID 17911614]
- Phosphorylation at Ser388 by CSNK2A1 [PhosphoSite, SIGNOR; PMID 17911614]; CSNK1D [PhosphoSite, SIGNOR; PMID 17911614]
- Phosphorylation at Ser415 by PRKCA [PhosphoSite, SIGNOR; PMID 17911614]; PRKCB [PhosphoSite, SIGNOR; PMID 17911614]; PRKCE [PhosphoSite, SIGNOR; PMID 17911614]; PRKCG [PhosphoSite, SIGNOR; PMID 17911614]

Intercellular roles and location: adhesion, cell adhesion, cell surface, extracellular, plasma membrane, plasma membrane transmembrane, receptor, transmembrane

Target: KIR3DL1
Identifier: P43629
Protein name: Killer cell immunoglobulin-like receptor 3DL1